Pathway figure: RUNX2 and TAZ-dependent signaling pathways regulate soluble E-Cadherin levels and tumorsphere formation in breast cancer cells
Paper: RUNX2 and TAZ-dependent signaling pathways regulate soluble E-Cadherin levels and tumorsphere formation in breast cancer cells. Jessica L. Brusgard, et al. Oncotarget. 2015 Sep 29;6(29):28132-28150. PMC4695049, F6

Caption: The Hippo tumor suppressor pathway is active (left side) in the context of s-Cadherin interactions that promote epithelial cell:cell polarity. Under these conditions, E-Cadherin signaling maintains TAZ phosphorylation (gray circle) and localization in the cytosol. Upon induction of oncogenic events (right side), which include sE-Cad production and cooperation with HER2 receptors, the Hippo pathway is inactivated promoting TAZ translocation (black hashed arrow) to the nucleus where it can interact with transcription factors, such as RUNX2, which are responsible for activation of genes that promote cell invasion, survival, and tumorsphere formation. Several therapeutic targets are indicated (pink) that inhibit the tumorigenic phenotype described in this study (tumorsphere formation), including Herceptin/Lapatinib targeting of HER2, DECMA-1 targeting of sE-Cad, and CADD522 targeting of RUNX2.
